Aripiprazole cavoxil (USAN)
KEGG drug D10355

Properties:
* Formula: C30H39Cl2N3O4
* Exact mass: 575.2318
* Mol weight: 576.55

Efficacy:
* Antipsychotic, Dopamine receptor partial agonist, Serotonin receptor agonist/antagonist

Targets:
* DRD2
* DRD3
* HTR1A
* HTR2A

Pathways of the targets:
* Neuroactive ligand-receptor interaction (hsa04080)
* Serotonergic synapse (hsa04726)
* Dopaminergic synapse (hsa04728)

Metabolism:
* Enzyme: CYP3A4, CYP2D6

Class:
* Neuropsychiatric agent
* DG03200  Antipsychotic agent
* DG03064  Atypical antipsychotic
* Metabolizing enzyme substrate
* DG01644  CYP2D6 substrate
* DG01633  CYP3A/CYP3A4 substrate
* DG02913  CYP3A4 substrate

Classification:
* Anatomical Therapeutic Chemical (ATC) classification > N NERVOUS SYSTEM > N05 PSYCHOLEPTICS > N05A ANTIPSYCHOTICS > N05AX Other antipsychotics > N05AX12 Aripiprazole
* Drug groups > Neuropsychiatric agent > DG03200  Antipsychotic agent > DG03064  Atypical antipsychotic > DG00906  Aripiprazole
* Drug groups > Metabolizing enzyme substrate > DG01644  CYP2D6 substrate > DG00906  Aripiprazole
* Drug groups > Metabolizing enzyme substrate > DG01633  CYP3A/CYP3A4 substrate > DG02913  CYP3A4 substrate > DG00906  Aripiprazole
* Target-based classification of drugs > G Protein-coupled receptors > Rhodopsin family > Dopamine > DRD2
* Target-based classification of drugs > G Protein-coupled receptors > Rhodopsin family > Dopamine > DRD3
* Target-based classification of drugs > G Protein-coupled receptors > Rhodopsin family > Serotonin > HTR1A
* Target-based classification of drugs > G Protein-coupled receptors > Rhodopsin family > Serotonin > HTR2A
* Drug metabolizing enzymes and transporters [br08309.html] > Drug metabolizing enzymes
* Prodrugs [br08324.html]

Comment:
* Phenylpiperazine derivative
* Active form of prodrug: Aripiprazole
* Treatment of schizophrenia, bipolar disorder, and clinical depression
* ATC code: N05AX12
* Chemical structure group: DG00906
* Product (DG00906): D01164<JP/US> D10364<US> D10516<JP/US>

Cross-references:
* CAS: 1259305-26-4
* PubChem: 172232448
